Chorismate biosynthesis in Synechococcus sp. (strain JA-2-3B'a(2-13)) (Cyanobacteria bacterium Yellowstone B-Prime)

Class: Metabolic intermediate biosynthesis

Sub-pathway: chorismate from D-erythrose 4-phosphate and phosphoenolpyruvate
Step 4 of 7: Shikimate dehydrogenase (NADP(+)), gene aroE (CYB_1006), UniProt Q2JMQ3, EC 1.1.1.25
  shikimate + NADP(+) = 3-dehydroshikimate + NADPH + H(+) [RHEA:17737]
  Evidence for the pathway: by sequence model
Step 5 of 7: Shikimate kinase, gene aroK (CYB_1737), UniProt Q2JKT7, EC 2.7.1.71
  shikimate + ATP = 3-phosphoshikimate + ADP + H(+) [RHEA:13121]
  Cofactors: Mg(2+)
  Location: Cytoplasm
  Function: Catalyzes the specific phosphorylation of the 3-hydroxyl group of shikimic acid using ATP as a cosubstrate.
  Evidence for the pathway: by sequence model
Step 6 of 7: 3-phosphoshikimate 1-carboxyvinyltransferase, gene aroA (CYB_1326), UniProt Q2JLV2, EC 2.5.1.19
  3-phosphoshikimate + phosphoenolpyruvate => 5-O-(1-carboxyvinyl)-3-phosphoshikimate + phosphate [RHEA:21256]
  Location: Cytoplasm
  Evidence for the pathway: by sequence model
Step 7 of 7: Chorismate synthase, gene aroC (CYB_1511), UniProt Q2JLD4, EC 4.2.3.5
  5-O-(1-carboxyvinyl)-3-phosphoshikimate = chorismate + phosphate [RHEA:21020]
  Cofactors: FMNH2
  Function: Catalyzes the anti-1,4-elimination of the C-3 phosphate and the C-6 proR hydrogen from 5-enolpyruvylshikimate-3-phosphate (EPSP) to yield chorismate, which is the branch point compound that serves as the starting substrate for the three terminal pathways of aromatic amino acid biosynthesis. This reaction introduces a second double bond into the aromatic ring system.
  Evidence for the pathway: by sequence model
